a [disulfide-bond carrier protein] with reduced L-cysteine residues (cpd48931) in ModelSEED biochemistry

formula C10H15N4O4R4S2, charge 1; SMILES *[NH2+][C@@H](CS)C(=O)N[C@@H](*)C(=O)N[C@@H](*)C(=O)N[C@@H](CS)C(*)=O

MetaCyc Reduced-Disulfide-Carrier-Proteins

Formed in:
- Protein-Red-Disulfides + a [disulfide-bond carrier protein] carrying a disulfide bond <=> Protein-Ox-Disulfides + a [disulfide-bond carrier protein] with reduced L-cysteine residues (rxn57448)
Consumed in:
- a [disulfide-bond carrier protein] with reduced L-cysteine residues [outside] + an [oxidized DsbB protein] [inside] <=> a [disulfide-bond carrier protein] carrying a disulfide bond [outside] + a [reduced DsbB protein] [inside] (rxn57344)
- ETR-Quinones + a [disulfide-bond carrier protein] with reduced L-cysteine residues <=> ETR-Quinols + a [disulfide-bond carrier protein] carrying a disulfide bond (rxn58337)